Bisoprolol Action Pathway (SMP0000300, PW000368)

Organism: Homo sapiens
Category: Metabolite Pathway / Drug Action

Summary
Bisoprolol (also known as Zebeta) is a selective beta blocker that can block beta1-adrenergic receptors and beta2-adrenergic receptors. Blocking of beta1-adrenergic receptors in heart and vascular smooth muscle can lead to reduced heart rate, cardiac output, and decreased blood pressure. Blocking of beta(2)-adrenergic receptors can lead to prevention of bronchospasm.

Proteins
Sodium/potassium-transporting ATPase subunit alpha-3 (ATP1A3, P13637); Ryanodine receptor 2 (RYR2, Q92736); ATP-binding cassette sub-family C member 8 (ABCC8, Q09428); Sodium channel protein type 5 subunit alpha (SCN5A, Q14524); ATPase, (Na+)/K+ transporting, beta 4 polypeptide (B7ZKV8); Sodium/potassium-transporting ATPase subunit gamma (FXYD2, P54710); Beta-1-syntrophin (SNTB1, Q13884); Troponin; ATP-binding cassette sub-family C member 9 (ABCC9, O60706); Sodium/potassium-transporting ATPase subunit beta-3 (ATP1B3, P54709); Potassium voltage-gated channel subfamily A member 5 (KCNA5, P22460); Disks large homolog 1 (DLG1, Q12959); Sarcoplasmic/endoplasmic reticulum calcium ATPase 2 (ATP2A2, P16615); Sodium/calcium exchanger 1 (SLC8A1, P32418); Inward rectifier potassium channel 2 (KCNJ2, P63252); Muscarinic acetylcholine receptor M2 (CHRM2, P08172); cAMP-dependent protein kinase catalytic subunit alpha (PRKACA, P17612); Sodium/potassium-transporting ATPase subunit beta-1 (ATP1B1, P05026); Sodium/potassium-transporting ATPase subunit beta-2 (ATP1B2, P14415); Voltage-dependent L-type calcium channel subunit alpha-1C (CACNA1C, Q13936); Potassium voltage-gated channel subfamily H member 2 (KCNH2, Q12809); Beta-2-syntrophin (SNTB2, Q13425); Alpha-1-syntrophin (SNTA1, Q13424); Potassium voltage-gated channel subfamily KQT member 1 (KCNQ1, P51787); Sodium/potassium-transporting ATPase subunit alpha-4 (ATP1A4, Q13733); Cardiac phospholamban (PLN, P26678); Potassium/sodium hyperpolarization-activated cyclic nucleotide-gated channel 4 (HCN4, Q9Y3Q4); Sodium/potassium-transporting ATPase subunit alpha-1 (ATP1A1, P05023); Voltage-dependent calcium channel subunit alpha-2/delta-2 (CACNA2D2, Q9NY47); Voltage-dependent T-type calcium channel subunit alpha-1G (CACNA1G, O43497); ATP-sensitive inward rectifier potassium channel 11 (KCNJ11, Q14654); Voltage-dependent T-type calcium channel subunit alpha-1H (CACNA1H, O95180); Voltage-dependent L-type calcium channel subunit beta-1 (CACNB1, Q02641); Beta-1 adrenergic receptor (ADRB1, P08588); cAMP-dependent protein kinase type I-alpha regulatory subunit (PRKAR1A, P10644); Potassium voltage-gated channel subfamily E member 1 (KCNE1, P15382); Kv channel-interacting protein 2 (KCNIP2, Q9NS61); Potassium voltage-gated channel subfamily E member 2 (KCNE2, Q9Y6J6); G protein-activated inward rectifier potassium channel 1 (KCNJ3, P48549); G protein-activated inward rectifier potassium channel 4 (KCNJ5, P48544); Inward rectifier potassium channel 4 (KCNJ4, P48050); Potassium voltage-gated channel subfamily D member 3 (KCND3, Q9UK17); Potassium channel subfamily K member 1 (KCNK1, O00180); Sodium/potassium-transporting ATPase subunit alpha-2 (ATP1A2, P50993); ATP-sensitive inward rectifier potassium channel 8 (KCNJ8, Q15842); Putative Dol-P-Glc:Glc(2)Man(9)GlcNAc(2)-PP-Dol alpha-1,2-glucosyltransferase (ALG10B, Q5I7T1); Tropomyosin beta chain (TPM2, P07951); Tropomyosin alpha-1 chain (TPM1, P09493)

Metabolites
Adenosine diphosphate; Adenosine triphosphate; Bisoprolol; Calcium; Phosphate; Potassium; Sodium; Water

Reactions and transport
1. Transport: 3 Sodium [Extracellular Space] + Calcium [Cytosol] => Calcium [Extracellular Space] + 3 Sodium [Cytosol]; transporter: Sodium/calcium exchanger 1 (SLC8A1)
2. Transport: Potassium [Cytosol] => Potassium [Extracellular Space]; transporter: Potassium channel subfamily K member 1 (KCNK1), ATP-sensitive inward rectifier potassium channel (IKATP) (KCNJ8, ABCC8, KCNJ11, ABCC9), Voltage-gated rapid delayed rectifying potassium channel (IKr) (KCNE2, KCNH2, ALG10B), Inward rectifier potassium channel (IK1) (KCNJ2, KCNJ4), Voltage-gated slow delayed rectifying potassium channel (IK5) (KCNQ1, KCNE1), Voltage-gated ultra rapid delayed rectifying potassium channel (DLG1, KCNA5), Voltage-gated rapidly activating transient outward delayed rectifying potassium channel (IKto) (KCNIP2, KCND3), Acetylcholine-activated potassium channel (IKACh) (KCNJ5, KCNJ3)
3. Transport: Sodium [Extracellular Space] + Potassium [Cytosol] => Sodium [Cytosol] + Potassium [Extracellular Space]; transporter: Potassium/sodium hyperpolarization-activated cyclic nucleotide-gated channel 4 (HCN4)
4. Transport: 3 Sodium [Cytosol] + 2 Potassium [Extracellular Space] => 3 Sodium [Extracellular Space] + 2 Potassium [Cytosol]; transporter: Sodium/potassium ATPase (ATP1B2, ATP1A1, ATP1B1, FXYD2, ATP1A4, ATP1A2, ATP1B3, ATP1A3)
5. Transport: Sodium [Extracellular Space] => Sodium [Cytosol]; transporter: Voltage-gated sodium channel (INa) (SCN5A, SNTB1, SNTB2, SNTA1)
6. Transport: Calcium [Extracellular Space] => Calcium [Cytosol]; transporter: Voltage-gated T-type calcium channel (ICaT) (CACNA1G, CACNA1H), Voltage-depenent L-type calcium channel (CACNA2D2, CACNB1, CACNA1C)
7. Transport: Calcium [Cytosol] => Calcium [sarcoplasmic reticulum]; transporter: Ryanodine receptor 2 (RYR2)
8. Adenosine triphosphate [Cardiomyocyte, Cytosol] + Water [Cardiomyocyte, Cytosol] + Calcium [Cardiomyocyte, Cytosol] => Adenosine diphosphate [Cardiomyocyte, Cytosol] + Phosphate [Cardiomyocyte, Cytosol] + Calcium [Cardiomyocyte, sarcoplasmic reticulum]; catalyst: Sarcoplasmic/endoplasmic reticulum calcium ATPase 2 (ATP2A2) in sarcoplasmic reticulum; EC 3.6.3.8
9. Troponin + Calcium => Calcium_Troponin; in Cytoplasm

Regulation
Activation (+): cAMP-dependent protein kinase catalytic subunit alpha (PRKACA) [Cytosol]; cAMP-dependent protein kinase type I-alpha regulatory subunit (PRKAR1A) [Cytosol]; G-protein signalling cascade; Beta-1 adrenergic receptor (ADRB1) [Cell Membrane]
Activation (+): cAMP-dependent protein kinase catalytic subunit alpha (PRKACA) [Cytosol]; cAMP-dependent protein kinase catalytic subunit alpha activates Voltage-depenent L-type calcium channel; Voltage-depenent L-type calcium channel (CACNA2D2, CACNA1C, CACNB1) [Cell Membrane]
Activation (+): cAMP-dependent protein kinase catalytic subunit alpha (PRKACA) [Cytosol]; cAMP-dependent protein kinase catalytic subunit alpha activates Ryanodine receptor 2; Ryanodine receptor 2 (RYR2) [sarcoplasmic reticulum]
Activation (+): Calcium [Cytosol]; Calcium activates Ryanodine receptor 2; Ryanodine receptor 2 (RYR2) [sarcoplasmic reticulum]
Inhibition (-): Bisoprolol inhibition of Beta-1 adrenergic receptor; Bisoprolol; Beta-1 adrenergic receptor (ADRB1)
Activation (+): G-protein signalling cascade; Muscarinic acetylcholine receptor M2 (CHRM2) [Cell Membrane]; Acetylcholine-activated potassium channel (IKACh) (KCNJ5, KCNJ3)
Inhibition (-): Cardiac phospholamban inhibits Sarcoplasmic/endoplasmic reticulum calcium ATPase 2; Sarcoplasmic/endoplasmic reticulum calcium ATPase 2 (ATP2A2); Cardiac phospholamban (PLN) [sarcoplasmic reticulum]
[Calcium:Troponin] activates (+) Tropomyosin (TPM1, TPM2)

Linked pathways
Muscle Contraction via Tropomyosin; G-protein signalling cascade; Cardiac phospholamban inhibits Sarcoplasmic/endoplasmic reticulum calcium ATPase 2; Bisoprolol inhibition of Beta-1 adrenergic receptor; cAMP-dependent protein kinase catalytic subunit alpha activates Voltage-depenent L-type calcium channel; cAMP-dependent protein kinase catalytic subunit alpha activates Ryanodine receptor 2; Calcium activates Ryanodine receptor 2

References
PMID 2825170, PMID 10477438, PMID 15164054, PMID 2430951, PMID 7536695, PMID 14702039, PMID 12953268, PMID 12539047, PMID 15174025